Aurka (MGI:MGI:894678)
Organism: Mus musculus
Type: Gene Ontology causal activity model

Annotated activities:
- Aurka has histone H3S10 kinase activity [mutant phenotype: PMID 21274965]
- Aurka acts causally upstream of or within negative regulation of apoptotic process [mutant phenotype: PMID 22939930]
- Aurka acts causally upstream of or within positive regulation of oocyte maturation [mutant phenotype: PMID 14695913]
- Aurka acts causally upstream of or within positive regulation of proteasomal ubiquitin-dependent protein catabolic process [mutant phenotype: PMID 17060449]
- Aurka acts causally upstream of or within meiotic cell cycle [mutant phenotype: PMID 21274965]
- Aurka acts causally upstream of or within centrosome localization (occurs in keratinocyte; occurs in epidermis) [mutant phenotype: PMID 22832491]
- Aurka acts causally upstream of or within anterior/posterior axis specification [mutant phenotype: PMID 22939930]
- Aurka acts causally upstream of or within response to wounding [sequence orthology: PMID 19435814]
- Aurka acts causally upstream of or within meiotic spindle organization (occurs in oocyte) [mutant phenotype: PMID 14695913]
- Aurka acts causally upstream of or within mitotic cell cycle [mutant phenotype: PMID 22832491]
- Aurka acts causally upstream of or within microtubule cytoskeleton organization (occurs in dorsal root ganglion; occurs in neuron) [genetic interaction: PMID 19668197]
- Aurka acts causally upstream of or within protein phosphorylation [sequence orthology: GO_REF:0000008]
- Aurka acts causally upstream of or within neuron projection extension (occurs in neuron; occurs in dorsal root ganglion) [genetic interaction: PMID 19668197]
- Aurka acts causally upstream of or within spindle assembly involved in female meiosis I (occurs in secondary oocyte) [mutant phenotype: PMID 21274965]
- Aurka acts causally upstream of or within mitotic centrosome separation [genetic interaction: PMID 17060449]
- Aurka acts causally upstream of or within mitotic spindle organization (occurs in mouse) [mutant phenotype: PMID 18801727]
- Aurka acts causally upstream of or within mitotic centrosome separation (occurs in fibroblast) [mutant phenotype: PMID 19075002]
- Aurka acts causally upstream of or within mitotic centrosome separation (occurs in early embryonic cell (metazoa)) [mutant phenotype: PMID 19075002]
- Aurka acts causally upstream of or within protein phosphorylation (occurs in brain) [genetic interaction: PMID 17060449]
- Aurka acts causally upstream of or within protein localization to centrosome (occurs in fibroblast; primary input Ndel1) [mutant phenotype: PMID 17060449]
- Aurka acts causally upstream of or within mitotic spindle organization (occurs in early embryonic cell (metazoa)) [mutant phenotype: PMID 18345035]
- Aurka acts causally upstream of or within liver regeneration [sequence orthology: PMID 19435814]
- Aurka acts causally upstream of or within centrosome cycle (occurs in fibroblast) [genetic interaction: PMID 17060449]
- Aurka acts causally upstream of or within negative regulation of spindle checkpoint [mutant phenotype: PMID 19075002]
- Aurka has protein binding; input Prkcz [physical interaction: PMID 19668197]
- Aurka has protein binding; input Tpx2 [physical interaction: PMID 19668197]
- Aurka has protein kinase activity [sequence orthology: GO_REF:0000008]
- Aurka has ubiquitin protein ligase binding; input Chfr [physical interaction: PMID 15793587]
Other statements:
- Aurka (located in axon hillock (part of dorsal root ganglion; part of neuron)) [direct assay: PMID 19668197]
- Aurka (located in centrosome) [sequence orthology: GO_REF:0000008]
- Aurka (located in germinal vesicle) [direct assay: PMID 14695913]
- Aurka (located in meiotic spindle) [direct assay: PMID 14695913]
- Aurka (located in microtubule organizing center (part of dorsal root ganglion; part of neuron)) [genetic interaction: PMID 19668197]
- Aurka (located in mitotic spindle) [direct assay: PMID 9245792]
- Aurka (located in pronucleus) [direct assay: PMID 14695913]
- microtubule cytoskeleton organization (occurs in dorsal root ganglion) [genetic interaction: PMID 19668197]
- microtubule organizing center (part of dorsal root ganglion) [genetic interaction: PMID 19668197]
- neuron projection extension (occurs in dorsal root ganglion) [genetic interaction: PMID 19668197]